Deposition of Ionizing Energy leads to Decreased spermatogenesis
Key event relationship 2393, AOP-Wiki
Upstream event: Deposition of Ionizing Energy
Downstream event: Decreased spermatogenesis

Part of:
- Deposition of ionizing energy leads to population decline via impaired meiosis (AOP 396)